HNRPF-HNRPH1 complex

Organism: Homo sapiens

Subunits:
Heterogeneous nuclear ribonucleoprotein F (HNRNPF, UniProt P52597). Component of the heterogeneous nuclear ribonucleoprotein (hnRNP) complexes which provide the substrate for the processing events that pre-mRNAs undergo before becoming functional, translatable mRNAs in the cytoplasm. Plays a role in the regulation of alternative splicing events. Binds G-rich sequences in pre-mRNAs and keeps target RNA in an unfolded state.
Heterogeneous nuclear ribonucleoprotein H (HNRNPH1, UniProt P31943). This protein is a component of the heterogeneous nuclear ribonucleoprotein (hnRNP) complexes which provide the substrate for the processing events that pre-mRNAs undergo before becoming functional, translatable mRNAs in the cytoplasm. Mediates pre-mRNA alternative splicing regulation. Inhibits, together with CUGBP1, insulin receptor (IR) pre-mRNA exon 11 inclusion in myoblast. Binds to the IR RNA. Binds poly(RG).